Reaction: IDPribose + nicotinamide = Nicotinamide hypoxanthine dinucleotide + H2O
Not balanced or not checked.
Compounds:
- IDPribose (MNXM1107512; sabiorkM:26363)
- nicotinamide (MNXM216; chebi:17154), C6H6N2O, charge 0, SMILES NC(=O)C1=CC=CN=C1
- Nicotinamide hypoxanthine dinucleotide (MNXM588097; keggC:C04423), C21H27N6O15P2, charge 1, SMILES NC(=O)C1=CC=C[N+]([C@@H]2O[C@H](COP(=O)(O)OP(=O)(O)OC[C@H]3O[C@@H](N4C=NC5=C4N=CNC5=O)[C@H](O)[C@@H]3O)[C@@H](O)[C@H]2O)=C1
- H2O (WATER; mnx:WATER), H2O, charge 0, SMILES [H]O[H]

The same reaction in each source database:
- SABIO-RK: H2O + Nicotinamide hypoxanthine dinucleotide = Nicotinamide + IDPribose

Names: ADP-ribosyl cyclase/cyclic ADP-ribose hydrolase
EC numbers: 3.2.2.6 (ADP-ribosyl cyclase/cyclic ADP-ribose hydrolase)
Source identifiers: SABIO-RK 11298
MetaNetX MNXR144339
